Grsf1 (MGI:MGI:106479)
Organism: Mus musculus
Type: Gene Ontology causal activity model

Annotated activities:
- Grsf1 acts causally upstream of or within anterior/posterior pattern specification (occurs in embryo) [PMID 15857914]
- Grsf1 acts causally upstream of or within morphogenesis of embryonic epithelium [PMID 15857914]
Other statements:
- Grsf1 (located in mitochondrion) [PMID 18614015]